MNXR185974: reaction in the MetaNetX namespace

Reaction: 3 H(+) (MNXM1) + 2 Reduced-ferredoxins (MNXM681091) + O2 (MNXM735438) + 1-(9Z-octadecenoyl)-2-hexadecanoyl-sn-glycero-3-phospho-(1'-sn-glycerol) (MNXM73875) = 2 Oxidized-ferredoxins (MNXM588581) + PG(18:2(9Z,12Z)/16:0) (MNXM7975) + 2 H2O (WATER)
Mass and charge balanced.
Compounds:
- H(+) (MNXM1; mnx:PROTON), H, charge 1, SMILES [H+]
- Reduced-ferredoxins (MNXM681091; seedM:cpd28082), Fe2S2*8, charge 5, SMILES [*][*][Fe+2]1([*][*])S[Fe+3]([*][*])([*][*])S1
- O2 (MNXM735438; chebi:15379), O2, charge 0, SMILES O=O
- 1-(9Z-octadecenoyl)-2-hexadecanoyl-sn-glycero-3-phospho-(1'-sn-glycerol) (MNXM73875; chebi:72832), C40H76O10P, charge -1, SMILES CCCCCCCC/C=C\CCCCCCCC(=O)OC[C@H](COP(=O)([O-])OC[C@@H](O)CO)OC(=O)CCCCCCCCCCCCCCC
- Oxidized-ferredoxins (MNXM588581; seedM:cpd27757), Fe2S2*8, charge 6, SMILES [*][*][Fe+3]1([*][*])S[Fe+3]([*][*])([*][*])S1
- PG(18:2(9Z,12Z)/16:0) (MNXM7975; chebi:89351), C40H75O10P, charge 0, SMILES CCCCC/C=C\C/C=C\CCCCCCCC(=O)OC[C@H](COP(=O)(O)OC[C@@H](O)CO)OC(=O)CCCCCCCCCCCCCCC
- H2O (WATER; mnx:WATER), H2O, charge 0, SMILES [H]O[H]

The same reaction in each source database:
- ModelSEED rxn44865: O2 + 2 H+ + 1-18:1-2-16:0-phosphatidylglycerol + 2 Reduced-ferredoxins = 2 H2O + 1-(9Z,12Z-octadecadienoyl)-2-hexadecanoyl-sn-glycero-3-phospho-(1'-sn-glycerol) + 2 Oxidized-ferredoxins
